A glycan

Properties:
- Mass: 828.7
- Composition: (Fruf)1 (Glc)4

This glycan is Senegose D.
KEGG glycan G02273
Also called: (Fruf)1 (Glc)4

Cross-references:
- CCSD
- GlyTouCan: G38583KE
- JCGGDB: JCGG-STR028421
